ICAM2: pathway-derived functional interactions
Reactome functional interaction network. Organism: Homo sapiens.

- ICAM2 is acted on by [expression control] KCNH2.
- ICAM2 is functionally linked, without direction, to [same complex, shared input] CD209, ITGAL, ITGAM, ITGB2.